Organism: Homo sapiens

Steps, following the curated links (steps without a link are placed after those that make their inputs):

1. Formation of di-heterotetramers of GluN1 (GRIN1) and GluN2B (GRIN2B)
Reaction: 2 GRIN2B + 2 GRIN1 → GRIN1:GRIN2B di-heterotetramer
Location: endoplasmic reticulum membrane
GluN2B (GRIN2B) forms a di-heterotetramer with GluN1 (GRIN1). The tetramer includes two molecules of GluN1 and two molecules of GluN2B. GluN2B expression starts during embryonic development and continues in adult brain (Monyer et al. 1992, Sheng et al. 1994). The tetrameric structure is deduced from the crystal structure of the rat GluN1:GluN2B (Grin1:Grin2b) NMDA receptor (Karakas and Furukawa 2014) and the Xenopus GluN1:GluN2B NMDA receptor (Lee et al. 2014).
Where:
  GRIN1:GRIN2B di-heterotetramer = complex of 2 GRIN2B, 2 GRIN1
References, PMID: 8139656, 1350383, 24876489, 25008524
Next: step 2

2. GluN1:GluN2B (GRIN1:GRIN2B) di-heterotetramers bind LIN7:CASK:APBA1, DLG1 and KIF17
Reaction: DLG1 homotetramer [endoplasmic reticulum membrane] + LIN7:CASK:APBA1 [transport vesicle membrane] + KIF17 dimer [cytosol] + GRIN1:GRIN2B di-heterotetramer [endoplasmic reticulum membrane] + Microtubule [cytosol] → GRIN1:GRIN2B di-heterotetramer:LIN7:CASK:APBA1:DLG1:KIF17:Microtubule [transport vesicle membrane]
GluN1:GluN2B (GRIN1:GRIN2B) di-heteromers are transported to the plasma membrane from the endoplasmic reticulum (ER) via transport vesicles. At the membrane of transport vesicles, GluN1:GluN2B NMDA receptors associate with the complex of LIN7 (LIN7A, LIN7B or LIN7C), CASK and APBA1. The microtubule-associated kinesin motor protein KIF17 binds to the LIN7:CASK:APBA1 complex (Jo et al. 1999, Setou et al. 2000). During transport from ER to the plasma membrane, NMDA receptors are diverted from the somatic Golgi network and go through the dendritic ER subcompartment and dendritic Golgi instead. Besides CASK, interaction with DLG1 (SAP97) is required for GluN1:GluN2B NMDA receptors to go through this transport route (Jeyifous et al. 2009).
Where:
  DLG1 homotetramer = complex of 4 DLG1
  LIN7:CASK:APBA1 = complex of APBA1, CASK, LIN7A,B,C
  LIN7A,B,C = any of LIN7A, LIN7B, LIN7C
  KIF17 dimer = complex of 2 KIF17
  Microtubule = complex of 13 Microtubule protofilament
  GRIN1:GRIN2B di-heterotetramer:LIN7:CASK:APBA1:DLG1:KIF17:Microtubule = complex of DLG1 homotetramer, LIN7:CASK:APBA1, KIF17 dimer, GRIN1:GRIN2B di-heterotetramer, Microtubule
References, PMID: 10846156, 19620977, 10341223
Next: step 3

3. KIF17 transports GluN1:GluN2B (GRIN1:GRIN2B) NMDA receptors to the plasma membrane
Reaction: GRIN1:GRIN2B di-heterotetramer:LIN7:CASK:APBA1:DLG1:KIF17:Microtubule [transport vesicle membrane] + ATP [cytosol] → DLG1 homotetramer [plasma membrane] + NMDAR [plasma membrane] + ADP [cytosol] + KIF17 dimer [cytosol] + LIN7:CASK:APBA1 [transport vesicle membrane] + Pi [cytosol] + Microtubule [cytosol]
Enzyme or catalyst: GRIN1:GRIN2B di-heterotetramer:LIN7:CASK:APBA1:DLG1:KIF17:Microtubule [transport vesicle membrane], microtubule motor activity (active unit: KIF17 dimer)
Kinesin KIF17 transports vesicles that contain GluN1:GluN2B (GRIN1:GRIN2B) NMDA receptor to the plasma membrane (Setou et al. 2000).
Where:
  NMDAR = complex of 2 GRIN1, 2 GRIN2B
References, PMID: 10846156
Next: step 4

4. GluN1:GluN2 (GRIN1:GRIN2) NMDA receptors bind to postsynaptic density proteins
Reaction: GRIN1:GRIN2 NMDA receptors + DLG4 + DLG1,DLG2,DLG3,DLG4 → GRIN1:GRIN2 NMDA receptors:DLG4:DLG1,DLG2,DLG3,DLG4
Location: plasma membrane
All GluN2 (GRIN2) family subunits, GluN2A (GRIN2A), GluN2B (GRIN2B), GluN2C (GRIN2C) and GluN2D (GRIN2D), can bind to any of the PSD-95 protein family members DLG1 (SAP-97), DLG2 (PSD-93), DLG3 (SAP-102) and DLG4 (PSD-95). Binding to different PSD-95 family members does not affect transport of GluN1:GluN2 (GRIN1:GRIN2) NMDA receptors to the plasma membrane, but does affect their positioning and retention at the plasma membrane postsynaptic density, as well as their excitability (Cui et al. 2007, Cousins et al. 2008, Bard et al. 2010). DLG4, the most prominent postsynaptic density protein, can also interact directly with GluN1 isoforms that possess the PDZ-binding domain in their C-terminus (Kornau et al. 1995).
Where:
  GRIN1:GRIN2 NMDA receptors = any of NMDAR, GRIN1:GRIN2A,C,D di-heteromers,GRIN1:GRIN2 tri-heteromers
  GRIN1:GRIN2A,C,D di-heteromers,GRIN1:GRIN2 tri-heteromers = any of GRIN1:GRIN2A di-heterotetramer, GRIN1:GRIN2A:GRIN2C tri-heterotetramer, GRIN1:GRIN2C di-heterotetramer, GRIN1:GRIN2A:GRIN2D tri-heterotetramer, GRIN1:GRIN2B:GRIN2D tri-heterotetramer, GRIN1:GRIN2D di-heterotetramer
  GRIN1:GRIN2A di-heterotetramer = complex of 2 GRIN2A, 2 GRIN1
  GRIN1:GRIN2A:GRIN2C tri-heterotetramer = complex of GRIN2C, GRIN2A, 2 GRIN1
  GRIN1:GRIN2C di-heterotetramer = complex of 2 GRIN2C, 2 GRIN1
  GRIN1:GRIN2A:GRIN2D tri-heterotetramer = complex of GRIN2A, 2 GRIN1, GRIN2D
  GRIN1:GRIN2B:GRIN2D tri-heterotetramer = complex of 2 GRIN1, GRIN2D, GRIN2B
  GRIN1:GRIN2D di-heterotetramer = complex of 2 GRIN1, 2 GRIN2D
  DLG1,DLG2,DLG3,DLG4 = any of DLG1 homotetramer, DLG2, DLG3, DLG4
  GRIN1:GRIN2 NMDA receptors:DLG4:DLG1,DLG2,DLG3,DLG4 = complex of GRIN1:GRIN2 NMDA receptors, DLG4, DLG1,DLG2,DLG3,DLG4
References, PMID: 17855605, 20974938, 18233995
Next: step 5

5. GluN1 (GRIN1) binds to NEFL at postsynaptic density
Reaction: GRIN1:GRIN2 NMDA receptors:DLG4:DLG1,DLG2,DLG3,DLG4 [plasma membrane] + NEFL [cytosol] → GRIN1:GRIN2 NMDA receptors:DLG4:DLG1,DLG2,DLG3,DLG4:NEFL [plasma membrane]
The GluN1 (GRIN1) subunit of NMDA receptors binds to neurofilament light chain (NEFL, also known as NF-L), a type of cytoskeleton interfilaments, at postsynaptic density (PSD). Binding to NEFL may increase the stability of NMDA receptors at the PSD. Different GluN1 splicing isoforms may have different affinity for NEFL (Ehlers et al. 1998, Ratnam and Teichberg 2005). It is uncertain whether NEFL is a part of the core PSD (Dosemeci et al. 2007).
Where:
  GRIN1:GRIN2 NMDA receptors:DLG4:DLG1,DLG2,DLG3,DLG4:NEFL = complex of GRIN1:GRIN2 NMDA receptors:DLG4:DLG1,DLG2,DLG3,DLG4, NEFL
References, PMID: 15686490, 9425014, 17623647
Next: step 6

6. GluN1 (GRIN1) binds to ACTN2 at postsynaptic density
Reaction: GRIN1:GRIN2 NMDA receptors:DLG4:DLG1,DLG2,DLG3,DLG4:NEFL [plasma membrane] + ACTN2 homodimer [cytosol] → GRIN1:GRIN2 NMDA receptors:DLG4:DLG1,DLG2,DLG3,DLG4:NEFL:ACTN2 [plasma membrane]
ACTN2 (alpha-actinin-2) directly binds to GluN1 (GRIN1) subunit of the NMDA receptor, but can also bind to GluN2B (GRIN2B) (Wyszynski et al. 1997). Binding to ACTN2 anchors NMDA receptors to the actin cytoskeleton and is needed for the assembly of the postsynaptic density (Wyszynski et al. 1997, Hodges et al. 2014).
Where:
  ACTN2 homodimer = complex of 2 ACTN2
  GRIN1:GRIN2 NMDA receptors:DLG4:DLG1,DLG2,DLG3,DLG4:NEFL:ACTN2 = complex of GRIN1:GRIN2 NMDA receptors:DLG4:DLG1,DLG2,DLG3,DLG4:NEFL, ACTN2 homodimer
References, PMID: 25007055, 9009191
Next: step 7

7. CaMKII and LRRC7 bind to NMDA receptors at postsynaptic density
Reaction: LRRC7 [cytosol] + CAMK2 dodecamer [cytosol] + GRIN1:GRIN2 NMDA receptors:DLG4:DLG1,DLG2,DLG3,DLG4:NEFL:ACTN2 [plasma membrane] → GRIN1:GRIN2 NMDA receptors:PSD proteins [plasma membrane]
The calmodulin-dependent kinase, CaMKII, is enriched in postsynaptic density (PSD) and co-localizes with NMDA receptors. CaMKII can independently bind to alpha-actinin-2 (ACTN2), densin-180 (LRRC7) and the NMDA receptor subunit GluN2B (GRIN2B). Any of the four CAMK2 isoforms, CAMK2A, CAMK2B, CAMK2D or CAMK2G, which associate to form homomeric or heteromeric CaMKII dodecamers, can bind to ACTN2 and GluN2B, while LRRC7 shows the highest affinity for CAMK2A. Binding of CaMKII to the NMDA receptor-associated proteins is independent of CaMKII phosphorylation (Robison et al. 2005).
Where:
  CAMK2 dodecamer = complex of 12 CAMK2A,CAMK2B,(CAMK2D,CAMK2G)
  CAMK2A,CAMK2B,(CAMK2D,CAMK2G) = any of CAMK2A, CAMK2B, CAMK2D, CAMK2G
  GRIN1:GRIN2 NMDA receptors:PSD proteins = complex of LRRC7, CAMK2 dodecamer, GRIN1:GRIN2 NMDA receptors:DLG4:DLG1,DLG2,DLG3,DLG4:NEFL:ACTN2
References, PMID: 16120608

8. Formation of di-heterotetramers of GluN1 (GRIN1) and GluN2A (GRIN2A)
Reaction: 2 GRIN1 + 2 GRIN2A → GRIN1:GRIN2A di-heterotetramer
Location: endoplasmic reticulum membrane
GluN2A (GRIN2A) forms a di-heterotetramer with GluN1 (GRIN1). Based on the crystal structure of the rat GluN1:GluN2A (Grin1:Grin2a) NMDA receptor (Furukawa et al. 2005) and the Cryo-EM structure of the human GluN1:GluN2A (GRIN1:GRIN2A) NMDA receptor (Zhang et al. 2018), the tetramer includes 2 molecules of GluN1 and two molecules of GluN2A. GluN2A expression starts postnatally and GluN2A is highly expressed in adult brain (Monyer et al. 1992, Sheng et al. 1994).
References, PMID: 8139656, 1350383, 30590034, 16281028
Next: step 15

9. Formation of di-heterotetramers of GluN1 (GRIN1) and GluN2D (GRIN2D)
Reaction: 2 GRIN2D + 2 GRIN1 → GRIN1:GRIN2D di-heterotetramer
Location: endoplasmic reticulum membrane
GluN1 (GRIN1) forms a di-heterotetramer with GluN2D (GRIN2D) in heterologous expression systems, although stoichiometry is unclear in neurons. The tetramer includes two molecules of GluN1 and two molecules of GluN2D (Dunah et al. 1998). GluN2D is expressed in the brain during embryonic development. In adult brain, GluN2D expression is low and mostly restricted to diencephalon and mesencephalon, as well as GABAergic interneurons (von Engelhardt et al. 2015, Perszyk et al. 2016, reviewed by Paoletti et al. 2013). The ligand binding domain of GluN2D interacts with agonists in a similar fashion to other GluN2 subunits (Vance et al. 2011, Hansen et al. 2013).
References, PMID: 21522138, 27625038, 25859181, 9495808, 23625947, 23686171
Next: step 15

10. Formation of di-heterotetramers of GluN1 (GRIN1) and GluN2C (GRIN2C)
Reaction: 2 GRIN1 + 2 GRIN2C → GRIN1:GRIN2C di-heterotetramer
Location: endoplasmic reticulum membrane
GluN1 (GRIN1) forms a di-heterotetrameric complex with GluN2C (GRIN2C) in heterologous expression systems. The tetramer includes two molecules of GluN1 and two molecules of GluN2C (Monyer et al. 1994). The stoichiometry in neurons remains to be determined. GluN2C expression starts late during embryonic development and is most prominent in cerebellum, olfactory bulb, and glial cells (Karavanova et al. 2007, Ravikrishnan et al. 2018, reviewed by Traynelis et al. 2010, Paoletti et al. 2013).
References, PMID: 17276696, 1350383, 20716669, 29559384, 23686171
Next: step 15

11. Formation of tri-heterotetramers of GluN1 (GRIN1), GluN2B (GRIN2B) and GluN2D (GRIN2D)
Reaction: GRIN2D + GRIN2B + 2 GRIN1 → GRIN1:GRIN2B:GRIN2D tri-heterotetramer
Location: endoplasmic reticulum membrane
GluN1 (GRIN1) binds GluN2B (GRIN2B) and GluN2D (GRIN2D) to form a tri-heteromeric NMDA receptor (Dunah et al. 1998). The tetrameric structure of the GluN1:GluN2B:GluN2D (GRIN1:GRIN2B:GRIN2D) tri-heterotetramer, consisting of two molecules of GluN1 (GRIN1) and one molecule of each GluN2B (GRIN2B) and GluN2D (GRIN2D), is assumed to be similar to the cryo-EM structure of the Xenopus GluN1:GluN2A:GluN2B NMDA receptor (Lu et al. 2017).
References, PMID: 9495808, 28232581
Next: step 15

12. Formation of tri-heterotetramers of GluN1 (GRIN1), GluN2A (GRIN2A) and GluN2C (GRIN2C)
Reaction: 2 GRIN1 + GRIN2A + GRIN2C → GRIN1:GRIN2A:GRIN2C tri-heterotetramer
Location: endoplasmic reticulum membrane
GluN1 (GRIN1) forms a tri-heterotetramer with GluN2A (GRIN2A) and GluN2C (GRIN2C). The tetramer includes two molecules of GluN1, one molecule of GluN2A and one molecule of GluN2C (Wafford et al. 1993). The tetrameric structure of the GluN1:GluN2A:GluN2C (GRIN1:GRIN2A:GRIN2C) tri-heteromer is assumed to be similar to the described structure of the Xenopus GluN1:GluN2A:GluN2B tri-heteromer (Lu et al. 2017). GluN1:GluN2A:GluN2C tri-heteromers are the predominant NMDA receptors in cerebellar granule cells (Bhattacharya et al. 2018, reviewed in Bhattacharya and Traynelis 2018).
References, PMID: 7903167, 30056832, 30479490
Next: step 15

13. Formation of tri-heterotetramers of GluN1 (GRIN1), GluN2A (GRIN2A) and GluN2D (GRIN2D)
Reaction: GRIN2D + 2 GRIN1 + GRIN2A → GRIN1:GRIN2A:GRIN2D tri-heterotetramer
Location: endoplasmic reticulum membrane
GluN1 (GRIN1) is assumed to form a tri-heterotetramer with GluN2A (GRIN2A) and GluN2D (GRIN2D). The tetramer includes two molecules of GluN1, one molecule of GluN2A and one molecule of GluN2D (Dunah et al. 1998). The tetrameric structure of the GluN1:GluN2A:GluN2D (GRIN1:GRIN2A:GRIN2D) tri-heterotetramer is assumed to follow from the cryo-EM structure of the triheteromeric Xenopus GluN1:GluN2A:GluN2B NMDA receptor (Lu et al. 2017).
References, PMID: 9495808, 28232581
Next: step 15

14. Formation of tri-heterotetramers of GluN1 (GRIN1), GluN2A (GRIN2A) and GluN2B (GRIN2B)
Reaction: GRIN2B + 2 GRIN1 + GRIN2A → GRIN1:GRIN2A:GRIN2B tri-heterotetramer
Location: endoplasmic reticulum membrane
GluN1 (GRIN1) forms a tri-heterotetramer with GluN2A (GRIN2A) and GluN2B (GRIN2B). The tetramer includes two molecules of GluN1, one molecule of GluN2A and one molecule of GluN2B (Sheng et al. 1994). The tetrameric structure of the GluN1:GluN2A:GluN2B (GRIN1:GRIN2A:GRIN2B) triheteromeric NMDA receptor was demonstrated on the cryo-EM structure of the Xenopus orthologue (Lu et al. 2017). The majority of native NMDA receptors in adult forebrain are GluN1:GluN2A:GluN2B tri-heteromers, and their pharmacological properties are distinct from the properties of GluN1:GluN2A and GluN1:GluN2B di-heteromers (Hansen et al. 2014).
Where:
  GRIN1:GRIN2A:GRIN2B tri-heterotetramer = complex of GRIN2B, 2 GRIN1, GRIN2A
References, PMID: 24607230, 8139656, 28232581
Next: step 15

15. GluN1:GluN2 (GRIN1:GRIN2) NMDA receptors traffic to the plasma membrane
Reaction: GRIN1:GRIN2A,C,D di-heteromers, GRIN1:GRIN2 tri-heteromers [endoplasmic reticulum membrane] → GRIN1:GRIN2A,C,D di-heteromers,GRIN1:GRIN2 tri-heteromers [plasma membrane]
NMDA receptors composed of GluN1 (GRIN1) and various combinations of GluN2 (GRIN2) subunits (GluN2A, GluN2B, GluN2C and GluN2D) are all delivered to the plasma membrane where they are anchored to postsynaptic density regions via the interaction with the PSD-95 family of proteins (DLG1, DLG2, DLG3 and DLG3) (Cui et al. 2007). Details of trafficking from the endoplasmic reticulum to the plasma membrane for the majority of GluN1:GluN2 di-heteromers and tri-heteromers, except for GluN1:GluN2B NMDA receptors, are not known.
Where:
  GRIN1:GRIN2A,C,D di-heteromers, GRIN1:GRIN2 tri-heteromers = any of GRIN1:GRIN2A di-heterotetramer, GRIN1:GRIN2C di-heterotetramer, GRIN1:GRIN2D di-heterotetramer, GRIN1:GRIN2A:GRIN2B tri-heterotetramer, GRIN1:GRIN2A:GRIN2C tri-heterotetramer, GRIN1:GRIN2A:GRIN2D tri-heterotetramer, GRIN1:GRIN2B:GRIN2D tri-heterotetramer
References, PMID: 17855605

16. Formation of tri-heterotetramers of GluN1 (GRIN1), GluN2B (GRIN2B) and GluN3A (GRIN3A)
Reaction: GRIN2B + 2 GRIN1 + GRIN3A → GRIN1:GRIN2B:GRIN3A tri-heterotetramer
Location: endoplasmic reticulum membrane
GluN1 (GRIN1) binds to GluN2B (GRIN2B) and GluN3A (GRIN3A) to form a tri-heteromeric NMDA receptor GluN1:GluN2B:GluN3A (GRIN1:GRIN2B:GRIN3A) (Das et al. 1998, Al-Hallaq et al. 2002, Nilsson et al. 2007).
Where:
  GRIN1:GRIN2B:GRIN3A tri-heterotetramer = complex of GRIN2B, 2 GRIN1, GRIN3A
References, PMID: 9620802, 12391275, 17997397

17. Formation of tri-heterotetramers of GluN1 (GRIN1), GluN2A (GRIN2A) and GluN3A (GRIN3A)
Reaction: 2 GRIN1 + GRIN3A + GRIN2A → GRIN1:GRIN2A:GRIN3A tri-heterotetramer
Location: endoplasmic reticulum membrane
GluN1 (GRIN1) binds to GluN2A (GRIN2A) and GluN3A (GRIN3A) to form a tri-heteromeric GluN1:GluN2A:GluN3A (GRIN1:GRIN2A:GRIN3A) NMDA receptor (Perez-Otano et al. 2001, Nilsson et al. 2007, Tong et al. 2008).
Where:
  GRIN1:GRIN2A:GRIN3A tri-heterotetramer = complex of 2 GRIN1, GRIN3A, GRIN2A
References, PMID: 11160393, 18003876, 17997397

18. NBEA binds DLG3
Reaction: NBEA [cytosol] + DLG3 [plasma membrane] → NBEA:DLG3 [plasma membrane]
Based on studies in mouse brain and cultured mouse neurons, NBEA (neurobeachin) forms a complex with DLG3 (SAP-102) (Lauks et al. 2012, Farzana et al. 2016). The PH domain in the C-terminus of NBEA is involved in this interaction (Lauks et al. 2012). Based on UniProt reference protein sequence alignment, human NBEA protein is 97% identical with mouse Nbea, while human DLG3 protein is 95% identical with mouse Dlg3.
Where:
  NBEA:DLG3 = complex of NBEA, DLG3
References, PMID: 22745750, 25934101

19. GluN3A (GRIN3A), GluN3B (GRIN3B) NMDA receptors traffic to the plasma membrane
Reaction: GRIN1:GRIN3 di-heteromers,(GRIN1:GRIN2:GRIN3 tri-heteromers) [endoplasmic reticulum membrane] → GRIN1:GRIN3 di-heteromers,(GRIN1:GRIN2:GRIN3 tri-heteromers) [plasma membrane]
NMDA receptors that contain GluN3A (GRIN3A) or GluN3B (GRIN3B) subunits, traffic to the plasma membrane to the perisynaptic regions, located at the periphery of the postsynaptic density (PSD). GluN3A and GluN3B do not have PDZ-binding domains and thus do not interact directly with PSD-95 family members. A small fraction of GluN3-containing NMDA receptors that localize to the central region of the PSD may be tri-heteromers with GluN2 (GRIN2) subunits (Perez-Otano et al. 2006, Wee et al. 2016).
Where:
  GRIN1:GRIN3 di-heteromers,(GRIN1:GRIN2:GRIN3 tri-heteromers) = any of GRIN1:GRIN3A di-heterotetramer, GRIN1:GRIN3B di-heterotetramer, GRIN1:GRIN2A:GRIN3A tri-heterotetramer, GRIN1:GRIN2A:GRIN3B tri-heterotetramer, GRIN1:GRIN2B:GRIN3A tri-heterotetramer, GRIN1:GRIN2B:GRIN3B tri-heterotetramer
  GRIN1:GRIN3A di-heterotetramer = complex of 2 GRIN1, 2 GRIN3A
  GRIN1:GRIN3B di-heterotetramer = complex of 2 GRIN3B, 2 GRIN1
  GRIN1:GRIN2A:GRIN3B tri-heterotetramer = complex of GRIN3B, 2 GRIN1, GRIN2A
  GRIN1:GRIN2B:GRIN3B tri-heterotetramer = complex of GRIN2B, GRIN3B, 2 GRIN1
References, PMID: 16617342, 26700428

20. Formation of di-heterotetramers of GluN1 (GRIN1) and GluN3A (GRIN3A)
Reaction: 2 GRIN1 + 2 GRIN3A → GRIN1:GRIN3A di-heterotetramer
Location: endoplasmic reticulum membrane
GluN3A (GRIN3A) interacts with GluN1 (GRIN1) to form a di-heteromeric NMDA receptor (Perez-Otano et al. 2001, Chatterton et al. 2002). The tetrameric structure of the GluN1:GluN3A (GRIN1:GRIN3A) di-heteromer is inferred from the tetrameric architecture of all known glutamate receptors (Traynelis et al. 2010). GluN3A expression reaches the highest level in early postnatal period and then declines (reviewed by Paoletti et al. 2013). GluN1:GluN3A di-heteromers can be activated by glycine in Xenopus oocytes (Smothers and Woodward 2007), and the action of glycine can be greatly enhanced by diminishing the ability of GluN1 subunit to interact with glycine (Awobuluyi et al. 2007, Kvist et al. 2013, Grand et al. 2018).
References, PMID: 23973313, 11160393, 17047094, 17502428, 20716669, 30425244, 11823786, 23686171

21. Formation of tri-heterotetramers of GluN1 (GRIN1), GluN2B (GRIN2B) and GluN3B (GRIN3B)
Reaction: GRIN2B + GRIN3B + 2 GRIN1 → GRIN1:GRIN2B:GRIN3B tri-heterotetramer
Location: endoplasmic reticulum membrane
GluN1 (GRIN1) binds to GluN2B (GRIN2B) and GluN3B (GRIN3B) to form a tri-heteromeric NMDA receptor GluN1:GluN2B:GluN3B (GRIN1:GRIN2B:GRIN3B) (Yamakura et al. 2005).
References, PMID: 15920196

22. Formation of tri-heterotetramers of GluN1 (GRIN1), GluN2A (GRIN2A) and GluN3B (GRIN3B)
Reaction: GRIN3B + 2 GRIN1 + GRIN2A → GRIN1:GRIN2A:GRIN3B tri-heterotetramer
Location: endoplasmic reticulum membrane
GluN1 (GRIN1) binds to GluN2B (GRIN2B) and GluN3B (GRIN3B) to form a tri-heteromeric NMDA receptor GluN1:GluN2B:GluN3B (GRIN1:GRIN2B:GRIN3B) (Yamakura et al. 2005).
References, PMID: 15920196

23. Formation of di-heterotetramers of GluN1 (GRIN1) and GluN3B (GRIN3B)
Reaction: 2 GRIN3B + 2 GRIN1 → GRIN1:GRIN3B di-heterotetramer
Location: endoplasmic reticulum membrane
GluN3B (GRIN3B) binds to GluN1 (GRIN1) to form a di-heteromeric NMDA receptor (Chatterton et al. 2002). The tetrameric structure of the GluN1:GluN3B (GRIN1:GRIN3B) di-heteromer is inferred from the tetrameric architecture of all known glutamate receptors (Traynelis et al. 2010). GluN3B expression gradually increases during development and is expressed at highest levels in the adult motor neurons (reviewed by Paoletti et al. 2013). GluN1:GluN3B (GRIN1:GRIN3B) di-heteromers can be activated by glycine in Xenopus oocytes but not in human embryonic kidney cell line HEK293 (Smothers and Woodward 2007).
References, PMID: 20716669, 11823786, 23686171

Participating genes (25): ACTN2, APBA1, CAMK2A, CAMK2B, CAMK2D, CAMK2G, CASK, DLG1, DLG2, DLG3, DLG4, GRIN1, GRIN2A, GRIN2B, GRIN2C, GRIN2D, GRIN3A, GRIN3B, KIF17, LIN7A, LIN7B, LIN7C, LRRC7, NBEA, NEFL

Name of the pathway: Assembly and cell surface presentation of NMDA receptors
Reactome R-HSA-9609736

Parent pathway: Activation of NMDA receptors and postsynaptic events

N-methyl-D-aspartate receptors (NMDARs) are tetramers that consist of two GluN1 (GRIN1) subunits and two subunits that belong to either the GluN2 (GRIN2) subfamily (GluN2A, GluN2B, GluN2C and GluN2D) or the GluN3 (GRIN3) subfamily (GluN3A and GluN3B). The GluN2/GluN3 subunits in the NMDA tetramer can either be identical, constituting an NMDA di-heteromer (di-heterotetramer), which consists of two subunit types, GluN1 and one of GluN2s/GluN3s, or they can be two different GluN2/GluN3 proteins, constituting an NMDA tri-heteromer (tri-heterotetramer), which consists of three subunit types, GluN1 and two of GluN2s/GluN3s (Monyer et al. 1992, Wafford et al. 1993, Sheng et al. 1994, Dunah et al. 1998, Perez-Otano et al. 2001, Chatterton et al. 2002, Matsuda et al. 2002, Yamakura et al. 2005, Nilsson et al. 2007, Hansen et al. 2014, Kaiser et al. 2018, Bhattacharya et al. 2018, Bhattacharya and Traynelis 2018).
NMDA tetramers assemble in the endoplasmic reticulum and traffic to the plasma membrane as part of transport vesicles (McIlhinney et al. 1998, Perez-Otano et al. 2001). NMDA receptor subunits undergo N-glycosylation, which impacts their trafficking from the endoplasmic reticulum to the plasma membrane. Trafficking efficiency may vary among different subunits of NMDARs (Lichnereva et al. 2015). Mechanistic details, such as glycosyl transferases involved and the type of sugar side chains added, are not known.
As there are eight splicing isoforms of GluN1, four different GluN2 and two different GluN3 proteins, many different combinations of NMDAR subunits are possible, but only a handful of distinct NMDAR receptors have been experimentally confirmed and functionally studied. The composition of NMDARs affects trafficking, spatial (including synaptic) localization, ligand preference, channel conductivity and downstream signal transmission. Prevalent NMDARs differ at different stages of neuronal development, in different regions of the central nervous system, and at different levels of neuronal activity. For review, please refer to Lau and Zukin 2007, Traynelis et al. 2010, Paoletti et al. 2013, Pérez-Otaño et al. 2016, Iacobucci and Popescu 2017.
References, PMID: 24607230, 9849671, 11160393, 1350383, 7903167, 9495808, 26045554, 15920196, 11823786, 30479490, 28303017, 12008020, 8139656, 30056832, 20716669, 17997397, 17514195, 29242355, 23686171, 27558536